A drug

[Properties]
- Formula: C19H23NO2
- Exact mass: 297.1729
- Mol weight: 297.3914

[Efficacy]
- Anti-ulcerative, Muscarinic acetylcholine receptor antagonist

[Pathways of the targets]
- Neuroactive ligand-receptor interaction (hsa04080)
- Cholinergic synapse (hsa04725)
- Gastric acid secretion (hsa04971)

The drug described above: Elucaine (USAN)
KEGG drug D03979

[Classification]
- Target-based classification of drugs > G Protein-coupled receptors > Rhodopsin family > Acetylcholine (muscarinic) > CHRM

[Cross-references]
- CAS: 25314-87-8
- PubChem: 47205963
- ChEMBL: CHEMBL2104229
- LigandBox: D03979
- NIKKAJI: J20.316E
